# demethylspheroidene O-methyltransferase
EC 2.1.1.210
Class: Transferases > Transferring one-carbon groups > Methyltransferases
Systematic name: S-adenosyl-L-methionine:demethylspheroidene O-methyltransferase
Also called: 1-hydroxycarotenoid O-methylase; 1-hydroxycarotenoid methylase; 1-HO-carotenoid methylase; CrtF

[Reaction]
  S-adenosyl-L-methionine + demethylspheroidene = S-adenosyl-L-homocysteine + spheroidene

[Reactions in KEGG]
  3,4-Dehydrorhodopin + S-Adenosyl-L-methionine <=> Anhydrorhodovibrin + S-Adenosyl-L-homocysteine (R07521)
  Hydroxyspirilloxanthin + S-Adenosyl-L-methionine <=> Spirilloxanthin + S-Adenosyl-L-homocysteine (R07524)
  1-Hydroxy-1,2-dihydrolycopene + S-Adenosyl-L-methionine <=> 3,4-Dihydroanhydrorhodovibrin + S-Adenosyl-L-homocysteine (R07527)
  3',4'-Dihydrorhodovibrin + S-Adenosyl-L-methionine <=> 3,4,3',4'-Tetrahydrospirilloxanthin + S-Adenosyl-L-homocysteine (R07529)
  Chloroxanthin + S-Adenosyl-L-methionine <=> 3,4-Dihydrospheroidene + S-Adenosyl-L-homocysteine (R07533)
  1'-Hydroxy-1',2'-dihydro-beta,psi-caroten-4'-one + S-Adenosyl-L-methionine <=> Thiothece-474 + S-Adenosyl-L-homocysteine (R12753)
  Demethylspheroidene + S-Adenosyl-L-methionine <=> Spheroidene + S-Adenosyl-L-homocysteine (R07535)

[Substrates]
  S-adenosyl-L-methionine; demethylspheroidene

[Products]
  S-adenosyl-L-homocysteine; spheroidene

[Pathways]
  Carotenoid biosynthesis (map00906)
  Metabolic pathways (map01100)
  Biosynthesis of secondary metabolites (map01110)

[Comment]
  In Rhodopseudomonas capsulata and Rubrivivax gelatinosus the enzyme is involved in biosynthesis of spheroidene [1,2,3]. In Rubrivivax gelatinosus the enzyme also catalyses the methylation of demethylspirilloxanthin to spirilloxanthin and the methylation of 3,4-didehydrorhodopin to anhydrorhodovibrin [2].

[Orthologs]
  demethylspheroidene O-methyltransferase (crtF, K09846)

[History]
  EC 2.1.1.210 created 2011

[References]
  Badenhop F et al. Expression and biochemical characterization of the 1-HO-carotenoid methylase CrtF from Rhodobacter capsulatus. FEMS Microbiol Lett 222:237-42 (2003) PMID:12770713
  Pinta V et al. Characterization of unusual hydroxy- and ketocarotenoids in Rubrivivax gelatinosus: involvement of enzyme CrtF or CrtA. Arch Microbiol 179:354-62 (2003) PMID:12664193
  Scolnik PA et al. Biosynthesis of carotenoids derived from neurosporene in Rhodopseudomonas capsulata. J Biol Chem 255:2427-32 (1980) PMID:7358679
